# Ribulose bisphosphate carboxylase  (Ribulose bisphosphate carboxylase small chain 1A, chloroplastic, RBCS-1A, UniProt P10795)

Organism: Arabidopsis thaliana
EC: 4.1.1.39

## Reactions catalysed
Ribose 1,5-bisphosphate + Water + Carbon dioxide => Glycerate-3-Phosphate
D-ribulose-1,5-bisphosphate + Carbon dioxide + Water => Glycerate-3-Phosphate

## Function
RuBisCO catalyzes two reactions: the carboxylation of D-ribulose 1,5-bisphosphate, the primary event in carbon dioxide fixation, as well as the oxidative fragmentation of the pentose substrate. Both reactions occur simultaneously and in competition at the same active site (By similarity).